EC 4.2.1.B6: (11Z)-etheroleic acid synthase (BRENDA)
Reaction: (9Z,11E,13S)-13-hydroperoxy-9,11-octadecadienoate = (9Z,11E)-12-[(1Z)-hex-1-en-1-yloxy]dodeca-9,11-dienoic acid + (9Z,11Z)-12-[(1E)-hex-1-en-1-yloxy]dodeca-9,11-dienoic acid + H2O
Class: Lyases > Carbon-oxygen lyases > Hydro-lyases
MetaCyc pathways: divinyl ether biosynthesis II

Hamberg, M. Hidden stereospecificity in the biosynthesis of divinyl ether fatty acids (2005), FEBS J., 272, 736-743.
Organisms: Ranunculus lingua
Substrates and products: (9Z,11E,13S)-13-hydroperoxy-9,11-octadecadienoate -> (9Z,11Z)-12-[(1E)-hex-1-en-1-yloxy]dodeca-9,11-dienoic acid + H2O (an essentially complete loss of isotope is noted with the (14R)-deuterated precursor, whereas incubation of the 14(S)-deuterated precursor affords products that retained most of the deuterium label; product: i.e. (11Z)-etheroleic acid, reaction with leaf homogenate)
Source tissue: leaf

Hamberg, M. Biosynthesis of new divinyl ether oxylipins in Ranunculus plants (2002), Lipids, 37, 427-433.
Organisms: Ranunculus lingua, Ranunculus peltatus
Reaction and mechanism: 2 (9Z,11E,13S)-13-hydroperoxy-9,11-octadecadienoate = (9Z,11E)-12-[(1Z)-hex-1-en-1-yloxy]dodeca-9,11-dienoic acid + (9Z,11Z)-12-[(1E)-hex-1-en-1-yloxy]dodeca-9,11-dienoic acid + 2 H2O (the conversion of 13-hydroperoxides into (11Z)-etheroleic and (11Z)-etherolenic acids by divinyl ether synthase is remarkable in the sense that it involves a thermodynamically unfavorable E/Z isomerization of the DELTA11 double bond) [Ranunculus lingua]; (9Z,11E,13S,15Z)-13-hydroperoxy-9,11,15-octadecatrienoate = (9Z,11Z)-12-[(1E,3Z)-hexa-1,3-dien-1-yloxy]dodeca-9,11-dienoic acid (the conversion of 13-hydroperoxides into (11Z)-etheroleic and (11Z)-etherolenic acids by divinyl ether synthase is remarkable in the sense that it involves a thermodynamically unfavorable E/Z isomerization of the DELTA11 double bond) [Ranunculus lingua]
Natural substrates and products: (9Z,11E,13S)-13-hydroperoxy-9,11-octadecadienoate -> (9Z,11E)-12-[(1Z)-hex-1-en-1-yloxy]dodeca-9,11-dienoic acid + (9Z,11Z)-12-[(1E)-hex-1-en-1-yloxy]dodeca-9,11-dienoic acid + H2O (a two-step pathway involving 13-lipoxygenase and divinyl ether synthase is responsible for biosynthesis of divinyl ethers in the plant; product: (9Z,11E)-12-[(1Z)-hex-1-en-1-yloxy]dodeca-9,11-dienoic acid (i.e. omega5(Z)-etheroleic acid) and (9Z,11Z)-12-[(1E)-hex-1-en-1-yloxy]dodeca-9,11-dienoic acid (11Z-etheroleic acid)) [Ranunculus lingua, Ranunculus peltatus]; (9Z,11E,13S,15Z)-13-hydroperoxy-9,11,15-octadecatrienoate -> (9Z,11Z)-12-[(1E,3Z)-hexa-1,3-dien-1-yloxy]dodeca-9,11-dienoic acid + H2O (product: i.e. (11Z)-etherolenic acid) [Ranunculus lingua, Ranunculus peltatus]
Substrates and products: (9Z,11E,13S)-13-hydroperoxy-9,11-octadecadienoate -> (9Z,11E)-12-[(1Z)-hex-1-en-1-yloxy]dodeca-9,11-dienoic acid + (9Z,11Z)-12-[(1E)-hex-1-en-1-yloxy]dodeca-9,11-dienoic acid + H2O (product: (9Z,11E)-12-[(1Z)-hex-1-en-1-yloxy]dodeca-9,11-dienoic acid (i.e. omega5(Z)-etheroleic acid) and (9Z,11Z)-12-[(1E)-hex-1-en-1-yloxy]dodeca-9,11-dienoic acid ((11Z)-etheroleic acid) are formed in proportions 40:60, reaction with leaf homogenate) [Ranunculus peltatus]; (9Z,11E,13S)-13-hydroperoxy-9,11-octadecadienoate -> (9Z,11E)-12-[(1Z)-hex-1-en-1-yloxy]dodeca-9,11-dienoic acid + (9Z,11Z)-12-[(1E)-hex-1-en-1-yloxy]dodeca-9,11-dienoic acid + H2O (product: (9Z,11E)-12-[(1Z)-hex-1-en-1-yloxy]dodeca-9,11-dienoic acid (i.e. omega5(Z)-etheroleic acid) and (9Z,11Z)-12-[(1E)-hex-1-en-1-yloxy]dodeca-9,11-dienoic acid (11Z-etheroleic acid) are formed in proportions 40:60, reaction with leaf homogenate) [Ranunculus lingua]; (9Z,11E,13S,15Z)-13-hydroperoxy-9,11,15-octadecatrienoate -> (9Z,11Z)-12-[(1E,3Z)-hexa-1,3-dien-1-yloxy]dodeca-9,11-dienoic acid + H2O (product: i.e. (11Z)-etherolenic acid is the main product) [Ranunculus lingua, Ranunculus peltatus]; (9S,10E,12Z,15Z)-9-hydroperoxy-19,12,15-octadecatrienoate is not converted into divinyl ethers, reaction with leaf homogenate [Ranunculus lingua, Ranunculus peltatus]
Source tissue: leaf [Ranunculus lingua, Ranunculus peltatus]